Targeted lipopolysaccharide biosynthetic intermediate analysis with normal-phase liquid chromatography mass spectrometry
Targeted lipopolysaccharide biosynthetic intermediate analysis with normal-phase liquid chromatography mass spectrometry. William S. Sawyer, et al. PLoS One. 2019;14(2):e0211803. PMC6368293, F3

Analytes are shown as monitored with our method for E. coli. Acyl chain lengths may vary between bacterial species. Molecular formulas and exact mass as depicted are shown. Enzymes are noted for each transformation and analytes are named as both the product of a specific enzyme and/or a common chemical name.
